Regulon: ModE regulon
Organism: Aggregatibacter aphrophilus NJ8700
Source: RegPrecise 3
Regulator type: Transcription factor
Regulation mode: repressor (activator)
Size: 12 genes in 4 operons
Method: comparative genomics reconstruction; positions are relative to the first gene's start codon
Biological process: Molybdenum homeostasis
Effector: Molybdate
Regulator family: ModE
Regulator locus tag: NT05HA_1099
Regulog: ModE - Pasteurellales

Regulated operons:
Operon ybgI
  Site: ATCGTTATATATTAAATTGTATAATGAA at -191 (score 6.4)
  ybgI (NT05HA_0380): Conserved metal-binding protein
Operon modA-modB-modC
  Site: TTCGTTGTATAATTTGTGCTATATATAA at -58 (score 6)
  modA (NT05HA_1098): Molybdate ABC transporter, substrate-binding protein
  modB (NT05HA_1097): Molybdate ABC transporter, permease protein
  modC (NT05HA_1096): Molybdate ABC transporter, ATP-binding protein
Operon moaA-moaC-moaD-moaE
  Site: ATCGCTATATAAATTTATATATAATTGA at -252 (score 6.9)
  moaA (NT05HA_0848): Molybdenum cofactor biosynthesis protein A
  moaC (NT05HA_0847): Molybdenum cofactor biosynthesis protein C
  moaD (NT05HA_0846): Molybdopterin synthase sulfur carrier subunit
  moaE (NT05HA_0845): Molybdopterin synthase catalytic subunit
Operon momA-momB-momC-momD
  Site: TTCATTATATTTATTTTTATATAACCAA at -68 (score 6.5)
  momA (NT05HA_0272): Predicted ABC transporter, substrate-binding protein
  momB (NT05HA_0273): Predicted ABC transporter, permease protein
  momC (NT05HA_0274): Predicted ABC transporter, ATP-binding protein
  momD (NT05HA_0275): Predicted pyrophosphorylase
